MNXR132054: triacylglycerol lipase

Reaction: H(+) (MNXM1) + 4-ethoxyaniline (MNXM20225) + acetate (MNXM26) = N-(4-ethoxyphenyl)acetamide (MNXM20410) + H2O (WATER)
Mass and charge balanced.
Compounds:
- H(+) (MNXM1; mnx:PROTON), H, charge 1, SMILES [H+]
- 4-ethoxyaniline (MNXM20225; chebi:85505), C8H11NO, charge 0, SMILES CCOC1=CC=C(N)C=C1
- acetate (MNXM26; chebi:30089), C2H3O2, charge -1, SMILES CC(=O)[O-]
- N-(4-ethoxyphenyl)acetamide (MNXM20410; chebi:8050), C10H13NO2, charge 0, SMILES CCOC1=CC=C(NC(C)=O)C=C1
- H2O (WATER; mnx:WATER), H2O, charge 0, SMILES [H]O[H]
EC numbers: 3.1.1; 3.1.1.3 (triacylglycerol lipase)

The same reaction in each source database:
- SABIO-RK 13451: H2O + Phenacetin = Acetate + p-Phenetidine
